Reaction: ATP + H2O + Amylopectin <-> Phosphate + AMP + Phospho-amylopectin (SABIO-RK)
MetaNetX Reaction: MNXR133109

Solanum tuberosum: alpha-glucan, water dikinase (EC 2.7.9.4).
  Amylopectin + ATP + H2O => Phosphate + AMP + Phospho-amylopectin; rate law Michaelis-Menten; recombinant; pH 7.5, 25 °C; concentration(Mg2+) 0.006 M, concentration(ATP) 5e-08 to 2.5e-05 M, concentration(unknown compound) 0.001 to 0.0052 mg/ml, concentration(Amylopectin) 10 mg/ml, Km(ATP) 2.3e-07 M, Vmax 5.333e-08 mol s^-1 g^-1
  ATP + H2O + Amylopectin => Phosphate + AMP + Phospho-amylopectin; rate law Michaelis-Menten; recombinant; pH 7.5, 25 °C; Vmax 8.333e-08 mol s^-1 g^-1, concentration(ATP) 2.5e-05 M, concentration(Mg2+) 0.006 M, concentration(Amylopectin) 0 to 10 mg/ml, Km(Amylopectin) 1.7 mg/ml, concentration(unknown compound) 0.002 mg/ml
Solanum tuberosum: alpha-glucan, water dikinase (EC 2.7.9.4), R1 (Q9AWA5). Source: Alpha-glucan, water dikinase (GWD): a plastidic enzyme with redox-regulated and coordinated catalytic activity and binding affinity (PMID 15665090).
  Amylopectin + ATP + H2O => Phospho-amylopectin + Phosphate + AMP; tissue leaf; activated by Reduced thioredoxin; pH 7, 30 °C; concentration(ATP) 2e-05 M, Vmax 4.717e-07 ± 2e-08 katal g^-1, concentration(Reduced thioredoxin) 0 to 8e-06 M, Km(Reduced thioredoxin) 4e-07 ± 1e-07 M
  ATP + Amylopectin + H2O => Phosphate + Phospho-amylopectin + AMP; tissue leaf; activated by Reduced thioredoxin; pH 7, 30 °C; Vmax 3.483e-07 ± 6e-08 katal g^-1, concentration(Reduced thioredoxin) 0 to 8e-06 M, concentration(ATP) 2e-05 M, Km(Reduced thioredoxin) 8e-07 ± 2e-07 M
  Amylopectin + ATP + H2O => Phosphate + AMP + Phospho-amylopectin; tissue leaf; activated by 1,4-Dithiothreitol; pH 7, 30 °C; Vmax 3.267e-07 ± 1.5e-08 katal g^-1, Km(1,4-Dithiothreitol) 0.00255 ± 0.0003 M, concentration(1,4-Dithiothreitol) 0 to 0.015 M, concentration(ATP) 2e-05 M
Also curated for: Solanum tuberosum EC 2.7.9.4 alpha-glucan, water dikinase (PMID 12011472).